EC 3.1.8.1: aryldialkylphosphatase (BRENDA) (part 2 of 28)
Reaction: An aryl dialkyl phosphate + H2O = dialkyl phosphate + an aryl alcohol

Protein (continued):
- isoform paraoxonase 1; Rattus norvegicus [Thomas-Moya 2006]
- isolated from kimchi fermentation, yeolmu-mulkimchi contaminated with chlorpyrifos; Latilactobacillus sakei, Latilactobacillus sakei WCP904 [Haque 2018]
- isozyme PON2; paraoxonase PON2; Homo sapiens [Ng 2001]
- isozymes PON1 and PON2; Mus musculus [James 2004]
- isozymes PON1-PON3; Homo sapiens [James 2004]
- ox; Bos taurus [Mackness 1987]
- polymorphism of enzyme; Homo sapiens [Costa 1999, Costa 2003]
- recombinant PON1 variant G2E6; synthetic construct [Muthukrishnan 2012]
- tufted apple bud moth, azinphosmethyl-resistant fifth instars; Platynota idaeusalis [Devorshak 2001]
- variant G3C9 of the gene shuffling products of four mammalian PON1s; synthetic construct [Ashani 2010]
- A0A077JBW9; Sphingobium sp. TCM1 [Bigley 2018, Bigley 2019]
- are (B5BLW5); Saccharolobus solfataricus, Saccharolobus solfataricus P1 [Park 2008]
- K4I2M6; Sphingobium fuliginis [Nakayama 2016]
- M164_0332 (C4KKZ9); Sulfolobus islandicus, Sulfolobus islandicus M.16.4 [Gotthard 2011, Hiblot 2012a]
- mpd (Q0PWQ4); Stenotrophomonas sp. YC-1 [Zuo 2015]
- mpd (Q9ALW1) (gene mpd); Plesiomonas sp., Plesiomonas sp. M6 [Fu 2004]
- opd (P0A433); Sphingobium fuliginis [Gudla 2019]
- opd (P0A433) (strain ATCC 27551); Flavobacterium sp. [Chungjatupornchai 2008]
- opd (P0A434); Brevundimonas diminuta [Grimsley 2005, Aubert 2004, Roodveldt 2005, Carletti 2009, Bigley 2015, Ashani 2016, Parthasarathy 2016, Farnoosh 2016]
- opd (P0A434) (i.e. Pseudomonas diminuta); Brevundimonas diminuta [Goldsmith 2016, Santillan 2016a, Santillan 2016b]
- opd (P0A434) (synonym Pseudomonas diminuta); Brevundimonas diminuta [Reeves 2008]
- opdA (Q93LD7); Agrobacterium tumefaciens [Jackson 2014]
- opdA (Q93LD7) (gene opdA); Agrobacterium tumefaciens [Jackson 2005, Jackson 2006, Jackson 2008]
- opdA (Q93LD7) (i.e. Rhizobium radiobacter or Agrobacterium tumefaciens); Agrobacterium tumefaciens [Ashani 2016]
- ophc2 (Q5W503); Pseudomonas oleovorans [Gotthard 2013]
- ophc2 (Q5W503) (ORF ophc2); Pseudomonas oleovorans, Pseudomonas oleovorans C2-1 [Chu 2006]
- pepP (P15034); Escherichia coli [Hsu 2008]
- php (P9WHN9); Mycobacterium tuberculosis, Mycobacterium tuberculosis ATCC 25618, Mycobacterium tuberculosis H37Rv [Zhang 2019]
- php (Q97VT7); Saccharolobus solfataricus, Saccharolobus solfataricus P2, Saccharolobus solfataricus DSM 1617 [Elias 2008, Del Vecchio 2009, Ng 2010, Merone 2010, Hiblot 2012b, Restaino 2017]
- php (Q97VT7) (i.e. Saccharolobus solfataricus); Saccharolobus solfataricus [Del Giudice 2016, Jacquet 2017]
- php (Q97VT7) (ie. Saccharolobus solfataricus); Saccharolobus solfataricus [Restaino 2018]
- PON1 (P27169); Homo sapiens [La Du 2001, Gaidukov 2005, Khersonsky 2005, Yeung 2004, Yeung 2005, Khersonsky 2006, Sumegova 2006, Santanam 2007, Nguyen 2006, Rochu 2007b, Sirivarasai 2007, Can Demirdoegen 2008, Schulpis 2007a, Isik 2007, Catano 2006, Schulpis 2007b, Renault 2006, Gaidukov 2007, Park 2006, Kanamori-Kataoka 2009, Abd-Allah 2008, Blum 2008, Kotur-Stevuljevic 2008, Alici 2008, Schulpis 2008]
- PON1 (P27169); further papers [Yildiz 2008, Barim 2009, Kasprzak 2009, Garces 2008, Kotani 2008, van den Berg 2008, Liu 2008, Camuzcuoglu 2009a, Rock 2008, Stoltz 2008, Aksoy 2009, Jaichander 2008, Wills 2008, Stevens 2008, Hu 2009, Richter 2009, Bajaj 2014, Bajaj 2013, Abulimite 2015, Tripathy 2017, Lyagin 2016, Ashani 2016, Ponce-Ruiz 2017, Millenson 2017, Aggarwal 2016]
- PON1 (P27169); further papers [Bajaj 2015, Yun 2017]
- PON1 (P27169) (chronic hepatitis patients and control subjects); Homo sapiens [Kilic 2005]
- PON1 (P27169) (isozymes PON1-3); Homo sapiens [Harel 2004]
- PON1 (P27169), PON3 (Q15166); Homo sapiens [Draganov 2005, Aharoni 2004]
- PON1 (P27170); Oryctolagus cuniculus [Le 2015, Blaha-Nelson 2017, Zhang 2018a, Zhang 2018b]
- Pon1 (P52430); Mus musculus [Efrat 2009, Parker-Katiraee 2008, Jaichander 2008]
- Pon1 (P52430), Pon2 (Q62086); Mus musculus [Marsillach 2008]
- Pon1 (P55159); Rattus norvegicus [Farid 2008]
- Pon3 (Q62087); Mus musculus [Aharoni 2004]
- Pon3 (Q68FP2) (male Wistar rats); Rattus norvegicus [Rodrigo 2003]
- PON3 (Q9BGN0); Oryctolagus cuniculus [Aharoni 2004]
- pte (Q4J6Z8); Sulfolobus acidocaldarius, Sulfolobus acidocaldarius DSM 639 [Porzio 2007, Bzdrenga 2014]
- Q5UB52; Flavobacterium sp. MTCC 2495 [Falahati-Pour 2016]
- VMUT_2255 (F0QXN6); Vulcanisaeta moutnovskia, Vulcanisaeta moutnovskia 768-28 [Kallnik 2014, Hiblot 2015]
- wecH (P37669) (gene yiaH, variant B3561; wild-type and variants of gene opd, e.g. variant B3561); Escherichia coli K-12, Escherichia coli K-12 XL1-Blue [Cho 2004]
- XPNPEP1 (Q9NQW7); Homo sapiens [Hsu 2008]

References:
[Mackness 1987] Mackness, M.I.; Thompson, H.M.; Hardy, A.R.; Walker, C.H. Distinction between A-esterases and arylesterases. Implications for esterase classification (1987), Biochem. J., 245, 293-296.
[Ng 2001] Ng, C.J.; Wadleigh, D.J.; Gangopadhyay, A.; Hama, S.; Grijalva, V.R.; Navab, M.; Fogelman, A.M.; Reddy, S.T. Paraoxonase-2 is a ubiquitously expressed protein with antioxidant properties and is capable of preventing cell-mediated oxidative modification of low density lipoprotein (2001), J. Biol. Chem., 276, 44444-44449.
[Costa 1999] Costa, L.G.; Li, W.F.; Richter, R.J.; Shih, D.M.; Lusis, A.; Furlong, C.E. The role of paraoxonase (PON1) in the detoxication of organophosphates and its human polymorphism (1999), Chem. Biol. Interact., 119-120, 429-438.
[La Du 2001] La Du, B.N.; Billecke, S.; Hsu, C.; Haley, R.W.; Broomfield, C.A. Serum paraoxonase (PON1) isozymes: the quantitative analysis of isozymes affecting individual sensitivity to environmental chemicals (2001), Drug Metab. Dispos., 29, 566-569.
[Costa 2003] Costa, L.G.; Cole, T.B.; Furlong, C.E. Polymorphisms of paraoxonase (PON1) and their significance in clinical toxicology of organophosphates (2003), J. Toxicol. Clin. Toxicol., 41, 37-45.
[Devorshak 2001] Devorshak, C.; Roe, R.M. Purification and characterization of a phosphoric triester hydrolase from the tufted apple bud moth, Platynota idaeusalis (Walker) (2001), J. Biochem. Mol. Toxicol., 15, 55-65.
[Rodrigo 2003] Rodrigo, L.; Gil, F.; Hernandez, A.F.; Lopez, O.; Pla, A. Identification of paraoxonase 3 in rat liver microsomes: purification and biochemical properties (2003), Biochem. J., 376, 261-268.
[Cho 2004] Cho, C.M.; Mulchandani, A.; Chen, W. Altering the substrate specificity of organophosphorus hydrolase for enhanced hydrolysis of chlorpyrifos (2004), Appl. Environ. Microbiol., 70, 4681-4685.
[Grimsley 2005] Grimsley, J.K.; Calamini, B.; Wild, J.R.; Mesecar, A.D. Structural and mutational studies of organophosphorus hydrolase reveal a cryptic and functional allosteric-binding site (2005), Arch. Biochem. Biophys., 442, 169-179.
[Aubert 2004] Aubert, S.D.; Li, Y.; Raushel, F.M. Mechanism for the hydrolysis of organophosphates by the bacterial phosphotriesterase (2004), Biochemistry, 43, 5707-5715.
[Gaidukov 2005] Gaidukov, L.; Tawfik, D.S. High affinity, stability, and lactonase activity of serum paraoxonase PON1 anchored on HDL with ApoA-I (2005), Biochemistry, 44, 11843-11854.
[Khersonsky 2005] Khersonsky, O.; Tawfik, D.S. Structure-reactivity studies of serum paraoxonase PON1 suggest that its native activity is lactonase (2005), Biochemistry, 44, 6371-6382.
[Yeung 2004] Yeung, D.T.; Josse, D.; Nicholson, J.D.; Khanal, A.; McAndrew, C.W.; Bahnson, B.J.; Lenz, D.E.; Cerasoli, D.M. Structure/function analyses of human serum paraoxonase (HuPON1) mutants designed from a DFPase-like homology model (2004), Biochim. Biophys. Acta, 1702, 67-77.
[Yeung 2005] Yeung, D.T.; Lenz, D.E.; Cerasoli, D.M. Analysis of active-site amino-acid residues of human serum paraoxonase using competitive substrates (2005), FEBS J., 272, 2225-2230.
[James 2004] James, R.W.; Deakin, S.P. The importance of high-density lipoproteins for paraoxonase-1 secretion, stability, and activity (2004), Free Radic. Biol. Med., 37, 1986-1994.
[Khersonsky 2006] Khersonsky, O.; Tawfik, D.S. The histidine 115-histidine 134 dyad mediates the lactonase activity of mammalian serum paraoxonases (2006), J. Biol. Chem., 281, 7649-7656.
[Draganov 2005] Draganov, D.I.; Teiber, J.F.; Speelman, A.; Osawa, Y.; Sunahara, R.; La Du, B.N. Human paraoxonases (PON1, PON2, and PON3) are lactonases with overlapping and distinct substrate specificities (2005), J. Lipid Res., 46, 1239-1247.
[Harel 2004] Harel, M.; Aharoni, A.; Gaidukov, L.; Brumshtein, B.; Khersonsky, O.; Meged, R.; Dvir, H.; Ravelli, R.B.G.; McCarthy, A.; Toker, L.; Silman, I.; Sussman, J.L.; Tawfik, D.S. Structure and evolution of the serum paraoxonase family of detoxifying and anti-atherosclerotic enzymes (2004), Nat. Struct. Mol. Biol., 11, 412-419.
[Jackson 2005] Jackson, C.J.; Liu, J.W.; Coote, M.L.; Ollis, D.L. The effects of substrate orientation on the mechanism of a phosphotriesterase (2005), Org. Biomol. Chem., 3, 4343-4350.
[Aharoni 2004] Aharoni, A.; Gaidukov, L.; Yagur, S.; Toker, L.; Silman, I.; Tawfik, D.S. Directed evolution of mammalian paraoxonases PON1 and PON3 for bacterial expression and catalytic specialization (2004), Proc. Natl. Acad. Sci. USA, 101, 482-487.
[Roodveldt 2005] Roodveldt, C.; Tawfik, D.S. Directed evolution of phosphotriesterase from Pseudomonas diminuta for heterologous expression in Escherichia coli results in stabilization of the metal-free state (2005), Protein Eng. Des. Sel., 18, 51-58.
[Fu 2004] Fu, G.; Cui, Z.; Huang, T.; Li, S. Expression, purification, and characterization of a novel methyl parathion hydrolase (2004), Protein Expr. Purif., 36, 170-176.
[Thomas-Moya 2006] Thomas-Moya, E.; Gianotti, M.; Llado, I.; Proenza, A.M. Effects of caloric restriction and gender on rat serum paraoxonase 1 activity (2006), J. Nutr. Biochem., 17, 197-203.
[Kilic 2005] Kilic, S.S.; Aydin, S.; Kilic, N.; Erman, F.; Celik, I. Serum arylesterase and paraoxonase activity in patients with chronic hepatitis (2005), World J. Gastroenterol., 11, 7351-7354.
[Sumegova 2006] Sumegova, K.; Blazicek, P.; Waczulikova, I.; Zitnanova, I.; Durackova, Z. Activity of paraoxonase 1 (PON1) and its relationship to markers of lipoprotein oxidation in healthy Slovaks (2006), Acta Biochim. Pol., 53, 783-787.
[Santanam 2007] Santanam, N.; Parthasarathy, S. Aspirin is a substrate for paraoxonase-like activity: implications in atherosclerosis (2007), Atherosclerosis, 191, 272-275.
[Jackson 2006] Jackson, C.J.; Carr, P.D.; Kim, H.K.; Liu, J.W.; Herrald, P.; Mitic, N.; Schenk, G.; Smith, C.A.; Ollis, D.L. Anomalous scattering analysis of Agrobacterium radiobacter phosphotriesterase: the prominent role of iron in the heterobinuclear active site (2006), Biochem. J., 397, 501-508.
[Nguyen 2006] Nguyen, S.D.; Sok, D.E. Preferable stimulation of PON1 arylesterase activity by phosphatidylcholines with unsaturated acyl chains or oxidized acyl chains at sn-2 position (2006), Biochim. Biophys. Acta, 1758, 499-508.
[Rochu 2007b] Rochu, D.; Renault, F.; Clery-Barraud, C.; Chabriere, E.; Masson, P. Stability of highly purified human paraoxonase (PON1): Association with human phosphate binding protein (HPBP) is essential for preserving its active conformation(s) (2007), Biochim. Biophys. Acta, 1774, 874-883.
[Sirivarasai 2007] Sirivarasai, J.; Kaojarern, S.; Yoovathaworn, K.; Sura, T. Paraoxonase (PON1) polymorphism and activity as the determinants of sensitivity to organophosphates in human subjects (2007), Chem. Biol. Interact., 168, 184-192.
[Can Demirdoegen 2008] Can Demirdoegen, B.; Tuerkanoglu, A.; Bek, S.; Sanisoglu, Y.; Demirkaya, S.; Vural, O.; Arinc, E.; Adali, O. Paraoxonase/arylesterase ratio, PON1 192Q/R polymorphism and PON1 status are associated with increased risk of ischemic stroke (2008), Clin. Biochem., 41, 1-9.
[Schulpis 2007a] Schulpis, K.H.; Karikas, G.A.; Bartzeliotou, A.; Papakonstantinou, E.D.; Kalogerakou, M.; Tsakiris, S. The effect of diet on paraoxonase 1/arylesterase activities in patients with disorders of galactose metabolism (2007), Clin. Endocrinol. (Oxf.), 67, 687-692.
[Isik 2007] Isik, A.; Koca, S.S.; Ustundag, B.; Celik, H.; Yildirim, A. Paraoxonase and arylesterase levels in rheumatoid arthritis (2007), Clin. Rheumatol., 26, 342-348.
[Catano 2006] Catano, H.C.; Cueva, J.L.; Cardenas, A.M.; Izaguirre, V.; Zavaleta, A.I.; Carranza, E.; Hernandez, A.F. Distribution of paraoxonase-1 gene polymorphisms and enzyme activity in a Peruvian population (2006), Environ. Mol. Mutagen., 47, 699-706.
[Schulpis 2007b] Schulpis, K.H.; Bartzeliotou, A.; Tsakiris, S.; Gounaris, A.; Papassotiriou, I. Serum paraoxonase/arylesterase activities in phenylketonuric patients on diet (2007), Eur. J. Clin. Nutr., 61, 803-808.
[Renault 2006] Renault, F.; Chabriere, E.; Andrieu, J.; Dublet, B.; Masson, P.; Rochu, D. Tandem purification of two HDL-associated partner proteins in human plasma, paraoxonase (PON1) and phosphate binding protein (HPBP) using hydroxyapatite chromatography (2006), J. Chromatogr. B, 836, 15-21.
[Gaidukov 2007] Gaidukov, L.; Tawfik, D.S. The development of human sera tests for HDL-bound serum PON1 and its lipolactonase activity (2007), J. Lipid Res., 48, 1637-1646.
[Jackson 2008] Jackson, C.J.; Foo, J.L.; Kim, H.K.; Carr, P.D.; Liu, J.W.; Salem, G.; Ollis, D.L. In crystallo capture of a Michaelis complex and product-binding modes of a bacterial phosphotriesterase (2008), J. Mol. Biol., 375, 1189-1196.
[Park 2006] Park, C.H.; Nguyen, S.D.; Kim, M.R.; Jeong, T.S.; Sok, D.E. Differential effect of lysophospholipids on activities of human plasma paraoxonase1, either soluble or lipid-bound (2006), Lipids, 41, 371-380.
[Chu 2006] Chu, X.Y.; Wu, N.F.; Deng, M.J.; Tian, J.; Yao, B.; Fan, Y.L. Expression of organophosphorus hydrolase OPHC2 in Pichia pastoris: purification and characterization (2006), Protein Expr. Purif., 49, 9-14.
[Farid 2008] Farid, A.S.; Nakahara, K.; Murakami, N.; Hayashi, T.; Horii, Y. Decreased serum paraoxonase-1 activity during intestinal nematode (Nippostrongylus brasiliensis) infection in rats (2008), Am. J. Trop. Med. Hyg., 78, 770-776.
[Kanamori-Kataoka 2009] Kanamori-Kataoka, M.; Seto, Y. Paraoxonase activity against nerve gases measured by capillary electrophoresis and characterization of human serum paraoxonase (PON1) polymorphism in the coding region (Q192R) (2009), Anal. Biochem., 385, 94-100.
[Abd-Allah 2008] Abd-Allah, G.M.; Mariee, A.D. Nitrite-mediated inactivation of human plasma paraoxonase-1: possible beneficial effect of aromatic amino acids (2008), Appl. Biochem. Biotechnol., 150, 281-288.
[Efrat 2009] Efrat, M.; Rosenblat, M.; Mahmood, S.; Vaya, J.; Aviram, M. Di-oleoyl phosphatidylcholine (PC-18:1) stimulates paraoxonase 1 (PON1) enzymatic and biological activities: in vitro and in vivo studies (2009), Atherosclerosis, 202, 461-469.
[Blum 2008] Blum, M.M.; Timperley, C.M.; Williams, G.R.; Thiermann, H.; Worek, F. Inhibitory potency against human acetylcholinesterase and enzymatic hydrolysis of fluorogenic nerve agent mimics by human paraoxonase 1 and squid diisopropyl fluorophosphatase (2008), Biochemistry, 47, 5216-5224.
[Kotur-Stevuljevic 2008] Kotur-Stevuljevic, J.; Spasic, S.; Jelic-Ivanovic, Z.; Spasojevic-Kalimanovska, V.; Stefanovic, A.; Vujovic, A.; Memon, L.; Kalimanovska-Ostric, D. PON1 status is influenced by oxidative stress and inflammation in coronary heart disease patients (2008), Clin. Biochem., 41, 1067-1073.
[Alici 2008] Alici, H.A.; Ekinci, D.; Beydemir, S. Intravenous anesthetics inhibit human paraoxonase-1 (PON1) activity in vitro and in vivo (2008), Clin. Biochem., 41, 1384-1390.
[Schulpis 2008] Schulpis, K.H.; Barzeliotou, A.; Papadakis, M.; Rodolakis, A.; Antsaklis, A.; Papassotiriou, I.; Vlachos, G.D. Maternal chronic hepatitis B virus is implicated with low neonatal paraoxonase/arylesterase activities (2008), Clin. Biochem., 41, 282-287.
[Yildiz 2008] Yildiz, A.; Gur, M.; Demirbag, R.; Yilmaz, R.; Akyol, S.; Aslan, M.; Erel, O. Paraoxonase and arylesterase activities in untreated dipper and non-dipper hypertensive patients (2008), Clin. Biochem., 41, 779-784.
[Barim 2009] Barim, A.O.; Aydin, S.; Colak, R.; Dag, E.; Deniz, O.; Sahin, I. Ghrelin, paraoxonase and arylesterase levels in depressive patients before and after citalopram treatment (2009), Clin. Biochem., 42, 1076-1081.
[Kasprzak 2009] Kasprzak, M.; Iskra, M.; Majewski, W.; Wielkoszynski, T. Arylesterase and paraoxonase activity of paraoxonase (PON1) affected by ischemia in the plasma of patients with arterial occlusion of the lower limbs (2009), Clin. Biochem., 42, 50-56.
[Garces 2008] Garces, C.; Lopez-Simon, L.; Rubio, R.; Benavente, M.; Cano, B.; Ortega, H.; de Oya, M. High-density lipoprotein cholesterol and paraoxonase 1 (PON1) genetics and serum PON1 activity in prepubertal children in Spain (2008), Clin. Chem. Lab. Med., 46, 809-813.
[Kotani 2008] Kotani, K.; Kimura, S.; Tsuzaki, K.; Sakane, N.; Komada, I.; Schulze, J.; Gugliucci, A. Reduced paraoxonase 1/arylesterase activity and its post-therapeutic increase in obstructive sleep apnea syndrome: A preliminary study (2008), Clin. Chim. Acta, 395, 184-185.
[van den Berg 2008] van den Berg, S.W.; Jansen, E.H.; Kruijshoop, M.; Beekhof, P.K.; Blaak, E.; van der Kallen, C.J.; van Greevenbroek, M.M.; Feskens, E.J. Paraoxonase 1 phenotype distribution and activity differs in subjects with newly diagnosed Type 2 diabetes (the CODAM Study) (2008), Diabet. Med., 25, 186-193.
[Marsillach 2008] Marsillach, J.; Mackness, B.; Mackness, M.; Riu, F.; Beltran, R.; Joven, J.; Camps, J. Immunohistochemical analysis of paraoxonases-1, 2, and 3 expression in normal mouse tissues (2008), Free Radic. Biol. Med., 45, 146-157.
[Liu 2008] Liu, Y.; Mackness, B.; Mackness, M. Comparison of the ability of paraoxonases 1 and 3 to attenuate the in vitro oxidation of low-density lipoprotein and reduce macrophage oxidative stress (2008), Free Radic. Biol. Med., 45, 743-748.
[Camuzcuoglu 2009a] Camuzcuoglu, H.; Arioz, D.T.; Toy, H.; Kurt, S.; Celik, H.; Erel, O. Serum paraoxonase and arylesterase activities in patients with epithelial ovarian cancer (2009), Gynecol. Oncol., 112, 481-485.
[Parker-Katiraee 2008] Parker-Katiraee, L.; Bousiaki, E.; Monk, D.; Moore, G.E.; Nakabayashi, K.; Scherer, S.W. Dynamic variation in allele-specific gene expression of Paraoxonase-1 in murine and human tissues (2008), Hum. Mol. Genet., 17, 3263-3270.
[Rock 2008] Rock, W.; Rosenblat, M.; Miller-Lotan, R.; Levy, A.P.; Elias, M.; Aviram, M. Consumption of wonderful variety pomegranate juice and extract by diabetic patients increases paraoxonase 1 association with high-density lipoprotein and stimulates its catalytic activities (2008), J. Agric. Food Chem., 56, 8704-8713.
[Park 2008] Park, Y.J.; Yoon, S.J.; Lee, H.B. A novel thermostable arylesterase from the archaeon Sulfolobus solfataricus P1: purification, characterization, and expression (2008), J. Bacteriol., 190, 8086-8095.
[Stoltz 2008] Stoltz, D.A.; Ozer, E.A.; Taft, P.J.; Barry, M.; Liu, L.; Kiss, P.J.; Moninger, T.O.; Parsek, M.R.; Zabner, J. Drosophila are protected from Pseudomonas aeruginosa lethality by transgenic expression of paraoxonase-1 (2008), J. Clin. Invest., 118, 3123-3131.
[Aksoy 2009] Aksoy, H.; Aksoy, A.N.; Ozkan, A.; Polat, H. Serum lipid profile, oxidative status, and paraoxonase 1 activity in hyperemesis gravidarum (2009), J. Clin. Lab. Anal., 23, 105-109.
[Jaichander 2008] Jaichander, P.; Selvarajan, K.; Garelnabi, M.; Parthasarathy, S. Induction of paraoxonase 1 and apolipoprotein A-I gene expression by aspirin (2008), J. Lipid Res., 49, 2142-2148.
[Chungjatupornchai 2008] Chungjatupornchai, W.; Fa-Aroonsawat, S. Biodegradation of organophosphate pesticide using recombinant Cyanobacteria with surface- and intracellular-expressed organophosphorus hydrolase (2008), J. Microbiol. Biotechnol., 18, 946-951.
[Elias 2008] Elias, M.; Dupuy, J.; Merone, L.; Mandrich, L.; Porzio, E.; Moniot, S.; Rochu, D.; Lecomte, C.; Rossi, M.; Masson, P.; Manco, G.; Chabriere, E. Structural basis for natural lactonase and promiscuous phosphotriesterase activities (2008), J. Mol. Biol., 379, 1017-1028.
[Wills 2008] Wills, A.M.; Landers, J.E.; Zhang, H.; Richter, R.J.; Caraganis, A.J.; Cudkowicz, M.E.; Furlong, C.E.; Brown, R.H. Paraoxonase 1 (PON1) organophosphate hydrolysis is not reduced in ALS (2008), Neurology, 70, 929-934.
[Stevens 2008] Stevens, R.C.; Suzuki, S.M.; Cole, T.B.; Park, S.S.; Richter, R.J.; Furlong, C.E. Engineered recombinant human paraoxonase 1 (rHuPON1) purified from Escherichia coli protects against organophosphate poisoning (2008), Proc. Natl. Acad. Sci. USA, 105, 12780-12784.
[Reeves 2008] Reeves, T.E.; Wales, M.E.; Grimsley, J.K.; Li, P.; Cerasoli, D.M.; Wild, J.R. Balancing the stability and the catalytic specificities of OP hydrolases with enhanced V-agent activities (2008), Protein Eng. Des. Sel., 21, 405-412.
[Hu 2009] Hu, X.; Jiang, X.; Lenz, D.E.; Cerasoli, D.M.; Wallqvist, A. In silico analyses of substrate interactions with human serum paraoxonase 1 (2009), Proteins, 75, 486-498.
[Richter 2009] Richter, R.J.; Jarvik, G.P.; Furlong, C.E. Paraoxonase 1 (PON1) status and substrate hydrolysis (2009), Toxicol. Appl. Pharmacol., 235, 1-9.
[Hsu 2008] Hsu, Y.T.; Su, C.Y.; Du, H.C.; Jao, S.C.; Li, W.S. Evaluation of organophosphorus chemicals-degrading enzymes: a comparison of Escherichia coli and human cytosolic aminopeptidase P (2008), Chem. Biodivers., 5, 1401-1411.
[Ashani 2010] Ashani, Y.; Gupta, R.D.; Goldsmith, M.; Silman, I.; Sussman, J.L.; Tawfik, D.S.; Leader, H. Stereo-specific synthesis of analogs of nerve agents and their utilization for selection and characterization of paraoxonase (PON1) catalytic scavengers (2010), Chem. Biol. Interact., 187, 362-369.
[Carletti 2009] Carletti, E.; Jacquamet, L.; Loiodice, M.; Rochu, D.; Masson, P.; Nachon, F. Update on biochemical properties of recombinant Pseudomonas diminuta phosphotriesterase (2009), J. Enzyme Inhib. Med. Chem., 24, 1045-1055.
[Del Vecchio 2009] Del Vecchio, P.; Elias, M.; Merone, L.; Graziano, G.; Dupuy, J.; Mandrich, L.; Carullo, P.; Fournier, B.; Rochu, D.; Rossi, M.; Masson, P.; Chabriere, E.; Manco, G. Structural determinants of the high thermal stability of SsoPox from the hyperthermophilic archaeon Sulfolobus solfataricus (2009), Extremophiles, 13, 461-470.
[Gotthard 2011] Gotthard, G.; Hiblot, J.; Elias, M.; Chabriere, E. Crystallization and preliminary X-ray diffraction analysis of the hyperthermophilic Sulfolobus islandicus lactonase (2011), Acta Crystallogr. Sect. F, 67, 354-357.
[Ng 2010] Ng, F.S.; Wright, D.M.; Seah, S.Y. Characterization of a phosphotriesterase-like lactonase from Sulfolobus solfataricus and its immobilization for disruption of quorum sensing (2010), Appl. Environ. Microbiol., 77, 1181-1186.
[Porzio 2007] Porzio, E.; Merone, L.; Mandrich, L.; Rossi, M.; Manco, G. A new phosphotriesterase from Sulfolobus acidocaldarius and its comparison with the homologue from Sulfolobus solfataricus (2007), Biochimie, 89, 625-636.
[Merone 2010] Merone, L.; Mandrich, L.; Porzio, E.; Rossi, M.; Müller, S.; Reiter, G.; Worek, F.; Manco, G. Improving the promiscuous nerve agent hydrolase activity of a thermostable archaeal lactonase (2010), Bioresour. Technol., 101, 9204-9212.
[Hiblot 2012a] Hiblot, J.; Gotthard, G.; Chabriere, E.; Elias, M. Structural and enzymatic characterization of the lactonase SisLac from Sulfolobus islandicus (2012), PLoS One, 7, e47028.
[Hiblot 2012b] Hiblot, J.; Gotthard, G.; Chabriere, E.; Elias, M. Characterisation of the organophosphate hydrolase catalytic activity of SsoPox (2012), Sci. Rep., 2, 779.
[Gotthard 2013] Gotthard, G.; Hiblot, J.; Gonzalez, D.; Chabriere, E.; Elias, M. Crystallization and preliminary X-ray diffraction analysis of the organophosphorus hydrolase OPHC2 from Pseudomonas pseudoalcaligenes (2013), Acta Crystallogr. Sect. F, 69, 73-76.
[Bajaj 2014] Bajaj, P.; Aggarwal, G.; Tripathy, R.K.; Pande, A.H. Interplay between amino acid residues at positions 192 and 115 in modulating hydrolytic activities of human paraoxonase 1 (2014), Biochimie, 105, 202-210.
[Bzdrenga 2014] Bzdrenga, J.; Hiblot, J.; Gotthard, G.; Champion, C.; Elias, M.; Chabriere, E. SacPox from the thermoacidophilic crenarchaeon Sulfolobus acidocaldarius is a proficient lactonase (2014), BMC Res. Notes, 7, 333.
[Kallnik 2014] Kallnik, V.; Bunescu, A.; Sayer, C.; Bräsen, C.; Wohlgemuth, R.; Littlechild, J.; Siebers, B. Characterization of a phosphotriesterase-like lactonase from the hyperthermoacidophilic crenarchaeon Vulcanisaeta moutnovskia (2014), J. Biotechnol., 190, 11-17.
[Muthukrishnan 2012] Muthukrishnan, S.; Shete, V.S.; Sanan, T.T.; Vyas, S.; Oottikkal, S.; Porter, L.M.; Magliery, T.J.; Hadad, C.M. Mechanistic insights into the hydrolysis of organophosphorus compounds by paraoxonase-1: exploring the limits of substrate tolerance in a promiscuous enzyme (2012), J. Phys. Org. Chem., 25, 1247-1260.
[Bajaj 2013] Bajaj, P.; Tripathy, R.K.; Aggarwal, G.; Pande, A.H. Characterization of human paraoxonase 1 variants suggest that His residues at 115 and 134 positions are not always needed for the lactonase/arylesterase activities of the enzyme (2013), Protein Sci., 22, 1799-1807.
[Hiblot 2015] Hiblot, J.; Bzdrenga, J.; Champion, C.; Chabriere, E.; Elias, M. Crystal structure of VmoLac, a tentative quorum quenching lactonase from the extremophilic crenarchaeon Vulcanisaeta moutnovskia (2015), Sci. Rep., 5, 8372.
[Jackson 2014] Jackson, C.J.; Carville, A.; Ward, J.; Mansfield, K.; Ollis, D.L.; Khurana, T.; Bird, S.B. Use of OpdA, an organophosphorus (OP) hydrolase, prevents lethality in an African green monkey model of acute OP poisoning (2014), Toxicology, 317, 1-5.
[Restaino 2017] Restaino, O.F.; Borzacchiello, M.G.; Scognamiglio, I.; Porzio, E.; Manco, G., Fedele, L., Donatiello, C., De Rosa, M.; Schiraldi, C. Boosted large-scale production and purification of a thermostable archaeal phosphotriesterase-like lactonase for organophosphate decontamination (2017), J. Ind. Microbiol. Biotechnol., 44, 363-375.
[Abulimite 2015] Abulimite, Z.; Mu, X.; Xiao, S.; Liu, M.; Li, Q.; Chen, G. New chemiluminescent substrates of paraoxonase 1 with improved specificity synthesis and properties (2015), Appl. Biochem. Biotechnol., 176, 301-316 .
[Tripathy 2017] Tripathy, R.K.; Aggarwal, G.; Bajaj, P.; Kathuria, D.; Bharatam, P.V.; Pande, A.H. Towards understanding the catalytic mechanism of human paraoxonase 1 experimental and in silico mutagenesis studies (2017), Appl. Biochem. Biotechnol., 182, 1642-1662 .
[Haque 2018] Haque, M.; Hong, S.; Hwang, C.; Kim, S.; Cho, K. Cloning of an organophosphorus hydrolase (opdD) gene of Lactobacillus sakei WCP904 isolated from chlorpyrifos-impregnated kimchi and hydrolysis activities of its gene product for organophosphorus pesticides (2018), Appl. Biol. Chem., 61, 643-651 .
[Lyagin 2016] Lyagin, I.V.; Andrianova, M.S.; Efremenko, E.N. Extensive hydrolysis of phosphonates as unexpected behaviour of the known His6-organophosphorus hydrolase (2016), Appl. Microbiol. Biotechnol., 100, 5829-5838 .
[Goldsmith 2016] Goldsmith, M.; Eckstein, S.; Ashani, Y.; Greisen, P.; Leader, H.; Sussman, J.L.; Aggarwal, N.; Ovchinnikov, S.; Tawfik, D.S.; Baker, D.; Thiermann, H.; Worek, F. Catalytic efficiencies of directly evolved phosphotriesterase variants with structurally different organophosphorus compounds in vitro (2016), Arch. Toxicol., 90, 2711-2724 .
[Zhang 2019] Zhang, L.; Wang, H.; Liu, X.; Zhou, W.; Rao, Z. The crystal structure of the phosphotriesterase from M. tuberculosis, another member of phosphotriesterase-like lactonase family (2019), Biochem. Biophys. Res. Commun., 510, 224-229 .
[Bigley 2015] Bigley, A.N.; Mabanglo, M.F.; Harvey, S.P.; Raushel, F.M. Variants of phosphotriesterase for the enhanced detoxification of the chemical warfare agent VR (2015), Biochemistry, 54, 5502-5512 .
[Bigley 2018] Bigley, A.N.; Narindoshvili, T.; Xiang, D.F.; Raushel, F.M. Multiple reaction products from the hydrolysis of chiral and prochiral organophosphate substrates by the phosphotriesterase from Sphingobium sp. TCM1 (2018), Biochemistry, 57, 1842-1846 .
[Bigley 2019] Bigley, A.N.; Xiang, D.F.; Narindoshvili, T.; Burgert, C.W.; Hengge, A.C.; Raushel, F.M. Transition State Analysis of the Reaction Catalyzed by the Phosphotriesterase from Sphingobium sp. TCM1 (2019), Biochemistry, 58, 1246-1259 .
[Zuo 2015] Zuo, Z.; Gong, T.; Che, Y.; Liu, R.; Xu, P.; Jiang, H.; Qiao, C.; Song, C.; Yang, C. Engineering Pseudomonas putida KT2440 for simultaneous degradation of organophosphates and pyrethroids and its application in bioremediation of soil (2015), Biodegradation, 26, 223-233 .
[Nakayama 2016] Nakayama, K.; Ohmori, T.; Ishikawa, S.; Iwata, N.; Seto, Y.; Kawahara, K. Expression of recombinant organophosphorus hydrolase in the original producer of the enzyme, Sphingobium fuliginis ATCC 27551 (2016), Biosci. Biotechnol. Biochem., 80, 1024-1026 .
[Falahati-Pour 2016] Falahati-Pour, S.K.; Lotfi, A.S.; Ahmadian, G.; Baghizadeh, A.; Behroozi, R.; Haghighi, F. High-level extracellular secretion of organophosphorous hydrolase of Flavobacterium sp. in Escherichia coli BL21(DE3)pLysS (2016), Biotechnol. Appl. Biochem., 63, 870-876 .
[Del Giudice 2016] Del Giudice, I.; Coppolecchia, R.; Merone, L.; Porzio, E.; Carusone, T.M.; Mandrich, L.; Worek, F.; Manco, G. An efficient thermostable organophosphate hydrolase and its application in pesticide decontamination (2016), Biotechnol. Bioeng., 113, 724-734 .
[Restaino 2018] Restaino, O.F.; Borzacchiello, M.G.; Scognamiglio, I.; Fedele, L.; Alfano, A.; Porzio, E.; Manco, G.; De Rosa, M.; Schiraldi, C. High yield production and purification of two recombinant thermostable phosphotriesterase-like lactonases from Sulfolobus acidocaldarius and Sulfolobus solfataricus useful as bioremediation tools and bioscavengers (2018), BMC Biotechnol., 18, 18 .
[Ashani 2016] Ashani, Y.; Leader, H.; Aggarwal, N.; Silman, I.; Worek, F.; Sussman, J.L.; Goldsmith, M. Invitro evaluation of the catalytic activity of paraoxonases and phosphotriesterases predicts the enzyme circulatory levels required for invivo protection against organophosphate intoxications (2016), Chem. Biol. Interact., 259, 252-256 .
[Ponce-Ruiz 2017] Ponce-Ruiz, N.; Murillo-Gonzalez, F.E.; Rojas-Garcia, A.E.; Mackness, M.; Bernal-Hernandez, Y.Y.; Barron-Vivanco, B.S.; Gonzalez-Arias, C.A.; Medina-Diaz, I.M. Transcriptional regulation of human paraoxonase 1 by nuclear receptors (2017), Chem. Biol. Interact., 268, 77-84 .
[Le 2015] Le, Q.A.; Chang, R.; Kim, Y.H. Rational design of paraoxonase 1 (PON1) for the efficient hydrolysis of organophosphates (2015), Chem. Commun. (Camb.), 51, 14536-14539 .
[Millenson 2017] Millenson, M.E.; Braun, J.M.; Calafat, A.M.; Barr, D.B.; Huang, Y.T.; Chen, A.; Lanphear, B.P.; Yolton, K. Urinary organophosphate insecticide metabolite concentrations during pregnancy and childrens interpersonal, communication, repetitive, and stereotypic behaviors at 8 years of age the home study (2017), Environ. Res., 157, 9-16 .
[Gudla 2019] Gudla, R.; Konduru, G.V.; Adimurty, N.H.; Siddavattam, D. Organophosphate hydrolase interacts with Ton components and is targeted to the membrane only in the presence of the ExbB/ExbD complex (2019), FEBS Lett., 593, 581-593 .
[Santillan 2016a] Santillan, J.Y.; Dettorre, L.A.; Lewkowicz, E.S.; Iribarren, A.M. New and highly active microbial phosphotriesterase sources (2016), FEMS Microbiol. Lett., 363, fnw276.
[Blaha-Nelson 2017] Blaha-Nelson, D.; Krueger, D.M.; Szeler, K.; Ben-David, M.; Kamerlin, S.C. Active site hydrophobicity and the convergent evolution of paraoxonase activity in structurally divergent enzymes the case of serum paraoxonase 1 (2017), J. Am. Chem. Soc., 139, 1155-1167 .
[Parthasarathy 2016] Parthasarathy, S.; Parapatla, H.; Nandavaram, A.; Palmer, T.; Siddavattam, D. Organophosphate hydrolase is a lipoprotein and interacts with Pi-specific transport system to facilitate growth of Brevundimonas diminuta using OP insecticide as source of Phosphate (2016), J. Biol. Chem., 291, 7774-7785 .
[Farnoosh 2016] Farnoosh, G.; Khajeh, K.; Latifi, A.M.; Aghamollaei, H. Engineering and introduction of de novo disulphide bridges in organophosphorus hydrolase enzyme for thermostability improvement (2016), J. Biosci., 41, 577-588 .
[Zhang 2018a] Zhang, H.; Yang, L.; Ma, Y.Y.; Zhu, C.; Lin, S.; Liao, R.Z. Theoretical studies on catalysis mechanisms of serum paraoxonase 1 and phosphotriesterase diisopropyl fluorophosphatase suggest the alteration of substrate preference from paraoxonase to DFP (2018), Molecules, 23, 1660.
[Aggarwal 2016] Aggarwal, G.; Prajapati, R.; Tripathy, R.K.; Bajaj, P.; Iyengar, A.R.; Sangamwar, A.T.; Pande, A.H. Toward understanding the catalytic mechanism of human paraoxonase 1 site-specific mutagenesis at position 192 (2016), PLoS ONE, 11, e0147999 .
[Bajaj 2015] Bajaj, P.; Tripathy, R.K.; Aggarwal, G.; Pande, A.H. Expression and purification of biologically active recombinant human paraoxonase 1 from inclusion bodies of Escherichia coli (2015), Protein Expr. Purif., 115, 95-101 .
[Yun 2017] Yun, H.; Yu, J.; Kim, S.; Lee, N.; Lee, J.; Lee, S.; Kim, N.D.; Yu, C.; Rho, J. Expression and purification of biologically active recombinant human paraoxonase 1 from a Drosophila S2 stable cell line (2017), Protein Expr. Purif., 131, 34-41 .
[Jacquet 2017] Jacquet, P.; Hiblot, J.; Daude, D.; Bergonzi, C.; Gotthard, G.; Armstrong, N.; Chabriere, E.; Elias, M. Rational engineering of a native hyperthermostable lactonase into a broad spectrum phosphotriesterase (2017), Sci. Rep., 7, 16745 .
[Santillan 2016b] Santillan, J.Y.; Dettorre, L.A.; Lewkowicz, E.S.; Iribarren, A.M. New and highly active microbial phosphotriesterase sources (2016), FEMS Microbiol. Lett., 363, fnw276 .
[Zhang 2018b] Zhang, H.; Yang, L.; Ma, Y.Y.; Zhu, C.; Lin, S.; Liao, R.Z. Theoretical studies on catalysis mechanisms of serum paraoxonase 1 and phosphotriesterase diisopropyl fluorophosphatase suggest the alteration of substrate preference from paraoxonase to DFP (2018), Molecules, 23, E1660 .